MNXR202114: reaction in the MetaNetX namespace

Reaction: N(6),N(6)-dimethyl-L-lysine (MNXM1370609) + H(+) (MNXM1) = N,N-dimethyl-cadaverine (MNXM1378087) + CO2 (MNXM13)
Mass and charge balanced.
Compounds:
- N(6),N(6)-dimethyl-L-lysine (MNXM1370609; chebi:193107), C8H19N2O2, charge 1, SMILES C[NH+](C)CCCC[C@H]([NH3+])C(=O)[O-]
- H(+) (MNXM1; mnx:PROTON), H, charge 1, SMILES [H+]
- N,N-dimethyl-cadaverine (MNXM1378087; chebi:193108), C7H20N2, charge 2, SMILES C[NH+](C)CCCCC[NH3+]
- CO2 (MNXM13; chebi:16526), CO2, charge 0, SMILES O=C=O

The same reaction in each source database:
- Rhea 74527: N(6),N(6)-dimethyl-L-lysine + H(+) = N,N-dimethyl-cadaverine + CO2
